Phospholipid metabolism in Burkholderia cenocepacia (strain HI2424)

Class: Lipid metabolism

Member: Phosphate acyltransferase, gene plsX (Bcen2424_1120), UniProt A0K5U5, EC 2.3.1.274
  a fatty acyl-[ACP] + phosphate = an acyl phosphate + holo-[ACP] [RHEA:42292]
  Location: Cytoplasm
  Evidence for the pathway: by sequence model
Member: Glycerol-3-phosphate acyltransferase, gene plsY (Bcen2424_2556), UniProt A0K9X9, EC 2.3.1.275
  an acyl phosphate + sn-glycerol 3-phosphate = a 1-acyl-sn-glycero-3-phosphate + phosphate [RHEA:34075]
  Location: Cell inner membrane; Multi-pass membrane protein
  Function: Catalyzes the transfer of an acyl group from acyl-phosphate (acyl-PO(4)) to glycerol-3-phosphate (G3P) to form lysophosphatidic acid (LPA). This enzyme utilizes acyl-phosphate as fatty acyl donor, but not acyl-CoA or acyl-ACP.
  Evidence for the pathway: by sequence model
